new_good_looking (GINsim logical model, repository JonasBeal/PROFILE_BRAF_Model)


Species
- PTEN: levels 0-1. PTEN = phosphatase and tensin homolog  VARIABLE: PTEN protein expression level  p53 induces transcription of the PTEN gene and elevates cellular levels of the PTEN protein, which in turn inhibits activation of Akt. PMID:12217521
- AKT: levels 0-1. AKT1 = v-akt murine thymoma viral oncogene homolog 1 AKT2 = v-akt murine thymoma viral oncogene homolog 2 AKT3 = v-akt murine thymoma viral oncogene homolog 3  VARIABLE: AKT (any isoform) phosphorylation level  Grb2 recruits the docking protein Gab1, which is tyrosine phosphorylated by FGFR, leading to recruitment and activation of the PI3K-Akt cell survival pathway. EGF stimulates a cell survival pathway mediated by phosphoinositide 3-kinase (PI3K) and the protein kinase Akt by an indirect mechanism in which tyrosine phosphorylation of the docking protein Gab1 or ErbB3 by EGFR leads to recrui
- PDPK1: levels 0-1. PDK1 = pyruvate dehydrogenase kinase, isozyme 1  VARIABLE: PDK1 activation level  PDK1 is a PI3K target, leading to activation of p70 and subsequent cell growth. Signaling proteins with pleckstrin-homology (PH) domains accumulate at sites of PI3K activation by directly binding to PI(3,4,5)P3. Of particular interest are the protein serine-threonine kinases Akt and phosphoinositide-dependent kinase 1 (PDK1). Association with PI(3,4,5)P3 at the membrane brings these proteins into proximity and facilitates phosphorylation of Akt by PDK1. This phosphorylation stimulates the catalytic activity of Ak
- p70: levels 0-2. RPS6KB1 = ribosomal protein S6 kinase, 70kDa, polypeptide 1 RPS6KB2 = ribosomal protein S6 kinase, 70kDa, polypeptide 2  VARIABLE: p70 (any isoform) phosphorylation level  PDK1 is a PI3K target, leading to activation of p70 (through phosphorylation) and subsequent cell growth. PMID:12040186  p70 activation requires both ERK cascade and PI3K/AKT cascade, at least in some cell types. PMID:11940578, PMID:10601235, PMID:11431469
- ERK: levels 0-2. MAPK1 = mitogen-activated protein kinase 1 MAPK3 = mitogen-activated protein kinase 3  VARIABLE: ERK (any isoform) phosphorylation level  Once activated, Raf family members are capable of initiating the phosphorylation cascade, whereby Raf activates MEK, and MEK in turn activates ERK. PMID:17496910  Spry is induced by activated ERK, through phosphorylation on Tyr55. PMID:15173823  Caspase 9 is efficiently phosphorylated on Thr125 by ERK in vitro, suggesting that it is targeted directly by ERK in vivo. This is one of the ways ERK plays its anti-apoptotic role. PMID:12792650  MSK1 and MSK2 are p
- Proliferation: levels 0-2. Proliferation  VARIABLE: proliferation enablement  Proliferation is an output variable of the model.  Modelling hypotheses: proliferation is supposed to be enabled when both MYC and p70 are activated, and p21 (CDK inhibitor) is inactive  PDK1 is a PI3K target, leading to activation of p70 and subsequent cell growth. PMID:12040186  MYC contributes to E2F-induced cell cycle progression. PMID:11805123  Cell growth arrest is induced through cyclin-dependent kinase inhibitor p21 WAF1/CIP1. PMID:8614832
- MEK: levels 0-2. MAP2K1 = mitogen-activated protein kinase kinase 1 MAP2K2 = mitogen-activated protein kinase kinase 2  VARIABLE: MEK (any isoform) phosphorylation level  Once activated, Raf family members are capable of initiating the phosphorylation cascade, whereby Raf activates MEK, and MEK in turn activates ERK. PMID:17496910  MEK is continuously dephosphorylated by PP2A (PPP2CA), whose activity is stimulated by p38: p38 activity increases the physical association between PP2A and MEK/ERK complex. AP-1 mediated gene expression inhibits ERK phosphorylation. PMID:18039929
- BRAF: levels 0-1. RAF1 = v-raf-1 murine leukemia viral oncogene homolog 1 BRAF = v-raf murine sarcoma viral oncogene homolog B1 ARAF = v-raf murine sarcoma 3611 viral oncogene homolog  VARIABLE: RAF (any isoform) phosphorylation  Once activated, Raf family members are capable of initiating the phosphorylation cascade, whereby Raf activates MEK, and MEK in turn activates ERK. PMID:17496910  PKCalpha directly phosphorylates and activates Raf-1. PMID:8321321  Activated Ras recruits cytoplasmic Raf (MAPKKK) for activation. There are three mammalian serine/threonine Raf kinases: A-Raf, B-Raf, and Raf-1 (also known a
- RAS: levels 0-1. HRAS = v-Ha-ras Harvey rat sarcoma viral oncogene homolog KRAS = v-Ki-ras2 Kirsten rat sarcoma viral oncogene homolog NRAS = neuroblastoma RAS viral (v-ras) oncogene homolog  VARIABLE: RAS (any isoform) phosphorylation level  Grb2 molecules recruit the nucleotide exchange factor SOS, leading to the activation of the Ras-MAPK signaling cascade. Most of the signals activating the ERK pathway are initiated through receptor-mediated activation of the small G-protein, Ras. Ras is a membrane-bound protein activated through the exchange of bound GDP to GTP. The process of activating Ras thereby requi
- SOS: levels 0-1. SOS1 = son of sevenless homolog 1 (Drosophila) SOS2 = son of sevenless homolog 2 (Drosophila)  VARIABLE: SOS (any isoform) recruitment by GRB2  Sos is recruited from the cytosol to the plasma membrane as a result of its constitutive interaction with Grb2. It is in an autoinhibited state. PMID:17496910  The signaling pathways activated by FGFRs substantially overlap with those activated by EGFRs. Grb2 molecules bound to FRS2 recruit the nucleotide exchange factor SOS, leading to the activation of the Ras-MAPK signaling cascade. The process of activating Ras requires the recruitment of proteins
- GRB2: levels 0-1. GRB2 = growth factor receptor-bound protein 2  VARIABLE: GRB2 recruitment by activated RTKs  Grb2 is an adaptor protein, normally present in cytosol. It is recruited to the plasma membrane by activated RTKs. Sos is recruited from the cytosol to the plasma membrane as a result of its constitutive interaction with Grb2. It is in an autoinhibited state. PMID:17496910  The signaling pathways activated by FGFRs substantially overlap with those activated by EGFRs. Grb2 molecules recruit the nucleotide exchange factor SOS, leading to the activation of the Ras-MAPK signaling cascade. Grb2 recruits the
- SPRY: levels 0-1. SPRY2 = sprouty homolog 2 (Drosophila)  VARIABLE: SPRY2 phosphorylation level  Spry is induced by activated ERK, through phosphorylation on Tyr55. It positively regulates EGFR signalling by sequestering Cbl, whereas it negatively regulates FGFR signalling by sequestering Grb2 from FSR2. PMID:15173823
- PI3K: levels 0-1. PIK3CA = phosphoinositide-3-kinase, catalytic, alpha polypeptide  VARIABLE: PI3K activation level  Grb2 recruits the docking protein Gab1, which is tyrosine phosphorylated by FGFR, leading to recruitment and activation of the PI3K-Akt cell survival pathway. EGF stimulates a cell survival pathway mediated by phosphoinositide 3-kinase (PI3K) and the protein kinase Akt by an indirect mechanism in which tyrosine phosphorylation of the docking protein Gab1 or ErbB3 by EGFR leads to recruitment and activation of PI3K. PMID:15567848  Recruitment and activation of PI 3-kinase by Gab1 results in a posi
- GAB1: levels 0-1. GAB1 = GRB2-associated binding protein 1  VARIABLE: GAB1 phosphorylation level  Grb2 recruits the docking protein Gab1, which is tyrosine phosphorylated by EGFR or FGFR, leading to recruitment and activation of the PI3K-Akt cell survival pathway. PMID:15567848  Recruitment of PI 3-kinase by Gab1 results in a positive-feedback loop mediated by binding of the PH domain of Gab1 to the product of PI3-kinase activation, phosphatidylinositol-3,4,5-triphosphate. PMID:15199124
- EGF: levels 0-1; fixed. Model input  VARIABLE: any stimulus able to induce EGFR activation
- EGFR: levels 0-1. EGFR = epidermal growth factor receptor  VARIABLE: EGFR activation level  The ubiquitin ligase Cbl interacts with EGFR directly and indirectly through Grb2, promoting ubiquitination and degradation of EGFR PMID:15567848  Spry is induced by activated ERK. It positively regulates EGFR signalling by sequestering Cbl (positive feedback in the model, from Spry to EGFR), whereas it negatively regulates FGFR signalling by sequestering Grb2 from FSR2 (negative feedback in the model, from Spry to FSR2). PMID:15173823  PKC may cause phosphorylation of EGFR, leading to a decrease in its activity. PMID:63
- HGF: levels 0-1; fixed
- MET: levels 0-1
- CRAF: levels 0-1
- FGF: levels 0-1; fixed. Model input  VARIABLE: any stimulus able to induce FGFR3 activation
- FGFR2: levels 0-1. FGFR3 = fibroblast growth factor receptor 3  VARIABLE: FGFR3 activation level  Grb2, bound to Cbl, does not interact directly with FGFR but, rather, binds to tyrosine-phosphorylated FRS2, promoting ubiquitination and degradation of FRS2 and FGFR PMID:15567848  FGF stimulation leads to phosphorylation of Shp2 on a tyrosine residue that forms a complex with an additional molecule of Grb2. Grb2/Sos complexes are thus recruited directly and indirectly via Shp2 upon tyrosine phosphorylation of FRS2a in response to growth factor stimulation. PMID:11447289  Binding of FGF to FGFR leads to tyrosine ph
- FRS2: levels 0-1. FRS2 = fibroblast growth factor receptor substrate 2  VARIABLE: FRS2 phosphorylation level  FGF stimulation leads to phosphorylation of Shp2 on a tyrosine residue that forms a complex with an additional molecule of Grb2. Grb2/Sos complexes are thus recruited directly and indirectly via Shp2 upon tyrosine phosphorylation of FRS2a in response to growth factor stimulation. PMID:11447289  Spry is induced by activated ERK. It positively regulates EGFR signalling by sequestering Cbl (positive feedback in the model, from Spry to EGFR), whereas it negatively regulates FGFR signalling by sequestering G
- TSC2: levels 0-1
- mTOR: levels 0-1
- RHEB: levels 0-1
- SOX10: levels 0-1; fixed
- FOXD3: levels 0-1
- ERBB3: levels 0-1
- ERBB2: levels 0-1
- ATM: levels 0-1; fixed
- p53: levels 0-1
- p21: levels 0-1
- MDM2: levels 0-1

Logical rules
- PTEN: level 1 if p53; otherwise 0
   inputs: p53 (activates)
   PMID 12217521
- AKT: level 1 if PDPK1; otherwise 0
   inputs: PDPK1 (activates)
   PMID 15567848, PMID 12040186, PMID 11882383, PMID 10869359, PMID 11850850, PMID 12217521
- PDPK1: level 1 if PI3K; otherwise 0
   inputs: PI3K (activates)
   PMID 12040186
- p70: level 2 if PDPK1 and mTOR; level 1 if (PDPK1 or mTOR) and not (mTOR and PDPK1); otherwise 0
   inputs: mTOR (activates), PDPK1 (activates)
   PMID 12040186, PMID 11940578, PMID 10601235, PMID 11431469
- ERK: level 2 if MEK:2; level 1 if MEK:1 and not MEK:2; otherwise 0
   inputs: MEK (regulates)
   PMID 17496910, PMID 18039929, PMID 15173823, PMID 12792650, PMID 15187187, PMID 15239952
- Proliferation: level 2 if ERK and p70:2 and not p21; level 1 if ((ERK and p70:1) or (ERK:2 and not p70:2)) and not p21; otherwise 0
   inputs: p21 (inhibits), ERK (regulates), p70 (regulates)
   PMID 12040186, PMID 11805123, PMID 8614832
- MEK: level 2 if BRAF; level 1 if CRAF and not BRAF; otherwise 0
   inputs: BRAF (activates), CRAF (activates)
   PMID 17496910, PMID 18039929
- BRAF: level 1 if RAS and not AKT; otherwise 0
   inputs: AKT (inhibits), RAS (activates)
   PMID 17496910, PMID 8321321, PMID 18039929, PMID 19933846
- RAS: level 1 if SOS; otherwise 0
   inputs: SOS (activates)
   PMID 18039929, PMID 11274345, PMID 21779497, PMID 16488589
- SOS: level 1 if GRB2 and not SPRY; otherwise 0
   inputs: GRB2 (activates), SPRY (inhibits)
   PMID 17496910, PMID 18039929, PMID 21779497, PMID 9242373
- GRB2: level 1 if (EGFR or MET or ERBB3 or FRS2) and not SPRY; otherwise 0
   inputs: FRS2 (activates), EGFR (activates), MET (activates), SPRY (inhibits), ERBB3 (activates)
   PMID 17496910, PMID 15567848, PMID 11997436, PMID 17673906, PMID 11447289
- SPRY: level 1 if ERK; otherwise 0
   inputs: ERK (activates)
   PMID 15173823
- PI3K: level 1 if ((RAS and SOS) or GAB1 or ERBB3) and not PTEN; otherwise 0
   inputs: SOS (activates), PTEN (inhibits), GAB1 (activates), RAS (activates), ERBB3 (activates)
   PMID 15567848, PMID 15199124, PMID 21779497
- GAB1: level 1 if (EGFR and GRB2 and not ERK) or MET; otherwise 0
   inputs: ERK (inhibits), GRB2 (activates), EGFR (activates), MET (activates)
   PMID 15567848, PMID 15199124
- EGFR: level 1 if EGF and not FOXD3 and not ERK; otherwise 0
   inputs: ERK (inhibits), FOXD3 (inhibits), EGF (activates)
   PMID 15567848, PMID 15173823, PMID 6321473, PMID 17496910, PMID 2472219
- MET: level 1 if HGF; otherwise 0
   inputs: HGF (activates)
- CRAF: level 1 if RAS; otherwise 0
   inputs: RAS (activates)
- FGFR2: level 1 if FGF; otherwise 0
   inputs: FGF (activates)
   PMID 15567848, PMID 11447289, PMID 1656221, PMID 9694798, PMID 8622701, PMID 14699054
- FRS2: level 1 if FGFR2; otherwise 0
   inputs: FGFR2 (activates)
   PMID 11447289, PMID 15173823, PMID 11997436
- TSC2: level 1 if not AKT; otherwise 0
   inputs: AKT (inhibits)
- mTOR: level 1 if RHEB; otherwise 0
   inputs: RHEB (activates)
- RHEB: level 1 if not TSC2; otherwise 0
   inputs: TSC2 (inhibits)
- FOXD3: level 1 if SOX10 and not ERK; otherwise 0
   inputs: ERK (inhibits), SOX10 (activates)
- ERBB3: level 1 if FOXD3 and ERBB2; level 1 if active inputs are exactly {FOXD3}; otherwise 0
   inputs: FOXD3 (activates), ERBB2 (activates)
- ERBB2: level 1 if EGFR; otherwise 0
   inputs: EGFR (activates)
- p53: level 1 if ATM and not MDM2; otherwise 0
   inputs: MDM2 (inhibits), ATM (activates)
- p21: level 1 if p53 and not AKT; otherwise 0
   inputs: AKT (inhibits), p53 (activates)
- MDM2: level 1 if p53 and AKT and not ATM; otherwise 0
   inputs: AKT (activates), p53 (activates), ATM (inhibits)